MNXR120571: reaction in the MetaNetX namespace

Reaction: N-methyl-L-valyl-L-tryptophanol + L-homocysteine + 2 NADP(+) + 2 H2O = L-valine + 3 H(+) + 2 NADPH + L-methionine + L-tryptophan
Mass and charge balanced.
Compounds:
- N-methyl-L-valyl-L-tryptophanol (MNXM1100817; chebi:192685), C17H26N3O2, charge 1, SMILES C[NH2+][C@H](C(=O)N[C@H](CO)CC1=CNC2=CC=CC=C12)C(C)C
- L-homocysteine (MNXM123; chebi:58199), C4H9NO2S, charge 0, SMILES [NH3+][C@@H](CCS)C(=O)[O-]
- NADP(+) (MNXM5; chebi:58349), C21H25N7O17P3, charge -3, SMILES NC(=O)C1=CC=C[N+]([C@@H]2O[C@H](COP(=O)([O-])OP(=O)([O-])OC[C@H]3O[C@@H](N4C=NC5=C4N=CN=C5N)[C@H](OP(=O)([O-])[O-])[C@@H]3O)[C@@H](O)[C@H]2O)=C1
- H2O (WATER; mnx:WATER), H2O, charge 0, SMILES [H]O[H]
- L-valine (MNXM199; chebi:57762), C5H11NO2, charge 0, SMILES CC(C)[C@H]([NH3+])C(=O)[O-]
- H(+) (MNXM1; mnx:PROTON), H, charge 1, SMILES [H+]
- NADPH (MNXM738702; chebi:57783), C21H26N7O17P3, charge -4, SMILES NC(=O)C1=CN([C@@H]2O[C@H](COP(=O)([O-])OP(=O)([O-])OC[C@H]3O[C@@H](N4C=NC5=C4N=CN=C5N)[C@H](OP(=O)([O-])[O-])[C@@H]3O)[C@@H](O)[C@H]2O)C=CC1
- L-methionine (MNXM738804; chebi:57844), C5H11NO2S, charge 0, SMILES CSCC[C@H]([NH3+])C(=O)[O-]
- L-tryptophan (MNXM741553; chebi:57912), C11H12N2O2, charge 0, SMILES [NH3+][C@@H](CC1=CNC2=C1C=CC=C2)C(=O)[O-]
EC numbers: 2.3.1

The same reaction in each source database:
- MetaCyc RXN-17004: L-valine + L-tryptophan + L-methionine + 2 NADPH + 2 H+ => N-methyl-L-valyl-L-tryptophanol + L-homocysteine + 2 H2O + 2 NADP+
- ModelSEED rxn47279: 2 NADPH + L-Methionine + L-Tryptophan + 3 H+ + L-Valine = 2 H2O + 2 NADP + Homocysteine + N-methyl-L-valyl-L-tryptophanol
